CSE1L: innate immunity interactions
Curated in InnateDB. Organism: Homo sapiens.

- WAS interacts with CSE1L (physical association). coimmunoprecipitation, epithelial cell, cervical carcinoma cell, PMID 24872192